gallinacin
KEGG ortholog K28663
Symbol: GAL
